# UBE2A
Organism: Homo sapiens

Complexes listed under this subunit:
1. UBE2A x2, UBR4 [PDB; PDB:8btl]
2. RAD6A-KCMF1-UBR4 complex: UBE2A, UBR4, KCMF1 [CORUM; PMID 25582440]